Naringenin <=> 8-C-Glucosylnaringenin
KEGG reaction R08129

Equation:
Naringenin <=> 8-C-Glucosylnaringenin

Compounds:
* Naringenin (C00509, C15H12O5)
* 8-C-Glucosylnaringenin (C16492, C21H22O10)

Substrate-product pairs:
* Naringenin / 8-C-Glucosylnaringenin (RC01587)

Pathways:
* Flavonoid biosynthesis (map00941)
